One subsystem of Richards2016 - Genome-scale metabolic reconstruction of Methanococcus maripaludis (iMR539) (BioModels BIOMD0000001099), a genome-scale metabolic model of Methanococcus maripaludis: 1 reaction and 1 gene.

- L-Lysine ⇌ L-beta-Lysine in the cytosol. L-Lysine 2,3-aminomutase (EC 5.4.3.2), encoded by MMP0861.

Subsystem: Lysine Degradation